# 2-Hydroxy-2-methylpropanal
KEGG compound C21291
Also called: 2-Hydroxyisobutyraldehyde

## Properties
* Formula: C4H8O2
* Exact mass: 88.0524
* Mol weight: 88.11

## Reactions
* 2-Methylpropane-1,2-diol + NAD+ <=> 2-Hydroxy-2-methylpropanal + NADH + H+ (R11338, EC 1.1.1.400)
* 2-Hydroxy-2-methylpropanal + NAD+ + H2O <=> 2-Hydroxy-2-methylpropanoate + NADH + H+ (R11350, EC 1.2.1.98)

## Cross-references
* PubChem: 318172271
